Regadenoson Drug Metabolism (SMP0130789, PW132457)

Organism: Homo sapiens
Category: Metabolic

Summary:
Regadenoson is a drug that is not metabolized by the human body as determined by current research and biotransformer analysis. Regadenoson passes through the liver and is then excreted from the body mainly through the kidney.

Proteins:
Solute carrier organic anion transporter family member 1B1 (SLCO1B1, Q9Y6L6)

Compounds and other labels in the diagram:
Liver

References:
PMID 29126136, PMID 10358072, PMID 10601278, PMID 10644574